Reaction: H2O + NADP+ + Propanal <-> H+ + NADPH + Propanoate (SABIO-RK)
MetaNetX Reaction: MNXR95754
Rhea Reaction: 27921

Acinetobacter baylyi: 2,5-dioxovalerate dehydrogenase (EC 1.2.1.26), ACIAD0131 (Q6FFQ0). Source: New insights into the alternative D-glucarate degradation pathway (PMID 18364348).
  - H2O + NADP+ + Propanal => NADPH + H+ + Propanoate; rate law Michaelis-Menten; recombinant; pH 7.5, 22 °C; concentration(Propanal) 0 to 0.004 M, concentration(NADP+) 0.0001 M, kcat 2.07 ± 0.03 s^-1, kcat/Km(Propanal) 2000 M^-1 s^-1, Km(Propanal) 0.00105 ± 4e-05 M, concentration(unknown compound) 0.006 mg/ml
Aromatoleum aromaticum: phenylacetaldehyde dehydrogenase (EC 1.2.1.39), ebA4954 (Q5P171). Source: Simultaneous involvement of a tungsten-containing aldehyde:ferredoxin oxidoreductase and a phenylacetaldehyde dehydrogenase in anaerobic phenylalanine metabolism (PMID 24214948).
  - H2O + Propanal + NADP+ => NADPH + Propanoate + H+; rate law Hill Cooperativity; recombinant; 28 °C; concentration(NADP+) 0.001 M, kcat 4 s^-1, kcat/S_half(Propanal) 310 M^-1 s^-1, S_half(Propanal) 0.013 M
Arthrobacter nicotinovorans: aldehyde dehydrogenase (NADP+) (EC 1.2.1.4), aldh (Q8GAK7). Source: Evidence of a plasmid-encoded oxidative xylose-catabolic pathway in Arthrobacter nicotinovorans pAO1 (PMID 23063486).
  - Propanal + H2O + NADP+ => H+ + Propanoate + NADPH; rate law Ordered Bi Bi; recombinant; pH 8.4, 28 °C; kcat 1.2 ± 0.11 s^-1, Km(Propanal) 0.0015 ± 0.0001 M, concentration(NADP+) 0.0001 M, concentration(unknown compound) 0.005 mg/ml, kcat/Km(Propanal) 800 M^-1 s^-1, concentration(Propanal) 0.001 to 0.1 M
Bacillus subtilis: aldehyde dehydrogenase (NAD+) (EC 1.2.1.3), gucD (P42236). Source: alpha-ketoglutaric semialdehyde dehydrogenase isozymes involved in metabolic pathways of D-glucarate, D-galactarate, and hydroxy-L-proline. Molecular and metabolic convergent evolution (PMID 17202142).
  - H2O + Propanal + NADP+ => NADPH + H+ + Propanoate; rate law Michaelis-Menten; recombinant; pH 7.2, 25 °C; kcat 1.29 ± 0.13 s^-1, Vmax 8.834e-06 ± 8.334e-07 katal g^-1, Km(Propanal) 0.00146 ± 0.00025 M, kcat/Km(Propanal) 890 ± 80 M^-1 s^-1, concentration(Propanal) 2e-05 to 0.005 M, concentration(NADP+) 0.0015 M
Escherichia coli: aminobutyraldehyde dehydrogenase (EC 1.2.1.19), patD (P77674). Source: Crystal structure and kinetics identify Escherichia coli YdcW gene product as a medium-chain aldehyde dehydrogenase (PMID 15381418).
  - NADP+ + H2O + Propanal => H+ + NADPH + Propanoate; recombinant; pH 7.7, 22 °C; Vmax 1.333 ± 0.25 s^-1, Km(Propanal) 0.021 ± 0.005 M, concentration(NADP+) 0.0005 M, Vmax/Km(Propanal) 66.67 M^-1 s^-1, concentration(unknown compound) 5e-07 to 1e-06 M, concentration(Propanal) 0 to 0.1 M
Escherichia coli: aldehyde dehydrogenase (NADP+) (EC 1.2.1.4), aldB (P37685). Source: Isolation and characterization of an aldehyde dehydrogenase encoded by the aldB gene of Escherichia coli (PMID 15659684).
  - Propanal + H2O + NADP+ => H+ + NADPH + Propanoate; recombinant; pH 7.5, 25 °C; Km(Propanal) 5.8e-06 M, concentration(NADP+) 5e-05 to 0.0005 M, concentration(Propanal) 0.0001 to 0.001 M, Vmax 1.667e-05 katal g^-1, concentration(unknown compound) 0.01 to 0.015 mg/ml, kcat/Km(Propanal) 650 M^-1 s^-1
Homo sapiens: aldehyde dehydrogenase (NAD+) (EC 1.2.1.3). Source: Purification and partial characterization of Aldehyde Dehydrogenase from human Erythrocytes (PMID 224930).
  - H2O + NADP+ + Propanal => NADPH + H+ + Propanoate; tissue erythrocyte; pH 7.4, 22 °C; concentration(Propanal) 0.008 M, Km(NADP+) 0.0052 M
Homo sapiens: aldehyde dehydrogenase [NAD(P)+] (EC 1.2.1.5).
  - Propanal + H2O + NADP+ => H+ + Propanoate + NADPH; rate law Michaelis-Menten; recombinant; pH 8, 25 °C; concentration(NADP+) 0.0025 M, concentration(Propanal) 0 to 0.05 M, Km(Propanal) 0.004736 ± 0.0004 M, Vmax 7.1e-06 ± 4.05e-07 mol s^-1 g^-1
Homo sapiens: aldehyde dehydrogenase [NAD(P)+] (EC 1.2.1.5), ALDH3A1 (P30838). Source: Identification and characterization of a novel class 3 aldehyde dehydrogenase overexpressed in a human breast adenocarcinoma cell line exhibiting oxazaphosphorine-specific acquired resistance (PMID 8328987).
  - H2O + NADP+ + Propanal => Propanoate + H+ + NADPH; tissue gastric mucosa; rate law Michaelis-Menten; pH 8.1, 37 °C; concentration(NADP+) 0.004 M, Vmax/Km(Propanal) 0.02 l g^-1 s^-1, Km(Propanal) 0.019 M, concentration(Propanal) 0.004 to 0.06 M, Vmax 0.0003882 mol s^-1 g^-1
  - Propanal + H2O + NADP+ => Propanoate + NADPH + H+; tissue breast cancer cell
Pyrococcus furiosus: alcohol dehydrogenase (EC 1.1.1.1), adhA (O73949). Source: Genetic and biochemical characterization of a short-chain alcohol dehydrogenase from the hyperthermophilic archaeon Pyrococcus furiosus (PMID 11358525).
  - NADPH + H+ + Propanoate => H2O + Propanal + NADP+
Rattus norvegicus: aldehyde dehydrogenase [NAD(P)+] (EC 1.2.1.5).
  - Propanal + H2O + NADP+ => H+ + NADPH + Propanoate; rate law Michaelis-Menten; pH 9.6, 25 °C; Km(NADP+) 0.00141 M, Vmax 0.0001811 mol s^-1 g^-1, concentration(Propanal) 0.0033 M
Rattus norvegicus: formyltetrahydrofolate dehydrogenase (EC 1.5.1.6), Aldh1l1 (P28037). Source: Cysteine 707 is involved in the dehydrogenase activity site of rat 10-formyltetrahydrofolate dehydrogenase (PMID 7822273).
  - H2O + NADP+ + Propanal => NADPH + Propanoate + H+; tissue liver; recombinant; pH 8.5, 30 °C; Vmax 4.083e-06 mol s^-1 g^-1, concentration(NADP+) 0 to 0.001 M, concentration(Propanal) 0.005 M, Km(NADP+) 0.000638 M
Saccharomyces cerevisiae: aldehyde dehydrogenase (NADP+) (EC 1.2.1.4), ALD6 (P54115). Source: Molecular cloning, characterization, and potential roles of cytosolic and mitochondrial aldehyde dehydrogenases in ethanol metabolism in Saccharomyces cerevisiae (PMID 9473035).
  - NADP+ + H2O + Propanal => Propanoate + NADPH + H+; recombinant; pH 7.4; Km(NADP+) 9.9e-05 M, concentration(Propanal) 0.0007 M, Vmax 0.0002333 mol s^-1 g^-1
  - H2O + NADP+ + Propanal => H+ + Propanoate + NADPH; recombinant; pH 7.4; Vmax 0.0002333 mol s^-1 g^-1, concentration(NADP+) 0.002 M, Km(Propanal) 3e-05 M
Saccharomyces cerevisiae: aldehyde dehydrogenase [NAD(P)+] (EC 1.2.1.5), ALD5 (P40047). Source: Molecular cloning, characterization, and potential roles of cytosolic and mitochondrial aldehyde dehydrogenases in ethanol metabolism in Saccharomyces cerevisiae (PMID 9473035).
  - Propanal + NADP+ + H2O => Propanoate + H+ + NADPH; recombinant; pH 7.4; concentration(NADP+) 0.02 M, Vmax 7.5e-06 mol s^-1 g^-1, Km(Propanal) 0.00039 M
  - Propanal + H2O + NADP+ => H+ + NADPH + Propanoate; recombinant; pH 7.4; Km(NADP+) 0.00347 M, Vmax 7.5e-06 mol s^-1 g^-1, concentration(Propanal) 0.0056 M
Saccharomyces cerevisiae: aldehyde dehydrogenase [NAD(P)+] (EC 1.2.1.5), ALD4 (P46367). Source: Molecular cloning, characterization, and potential roles of cytosolic and mitochondrial aldehyde dehydrogenases in ethanol metabolism in Saccharomyces cerevisiae (PMID 9473035).
  - Propanal + H2O + NADP+ => Propanoate + NADPH + H+; pH 7.4; Vmax 3.5e-05 mol s^-1 g^-1, Km(Propanal) 1.7e-05 M, concentration(NADP+) 0.015 M
  - Propanal + NADP+ + H2O => NADPH + H+ + Propanoate; pH 7.4; Km(NADP+) 0.000447 M, Vmax 3.5e-05 mol s^-1 g^-1, concentration(Propanal) 0.00028 M